7,8-dihydroneopterin triphosphate biosynthesis in Listeria welshimeri serovar 6b (strain ATCC 35897 / DSM 20650 / CCUG 15529 / CIP 8149 / NCTC 11857 / SLCC 5334 / V8)

Class: Cofactor biosynthesis

Sub-pathway: 7,8-dihydroneopterin triphosphate from GTP
Step 1 of 1: GTP cyclohydrolase 1, gene folE (lwe1959), UniProt A0AK45, EC 3.5.4.16
  GTP + H2O = 7,8-dihydroneopterin 3'-triphosphate + formate + H(+) [RHEA:17473]
  Evidence for the pathway: by sequence model
